Reaction catalysed:
- UDP-N-acetyl-alpha-D-glucosamine + UDP-alpha-D-galactose = UDP-N-acetyl-6-(alpha-D-galactose-1-phospho)-alpha-D-glucosamine + UMP + H(+)
Rhea reactions: UDP-N-acetyl-alpha-D-glucosamine + UDP-alpha-D-galactose = UDP-N-acetyl-6-(alpha-D-galactose-1-phospho)-alpha-D-glucosamine + UMP + H(+) (RHEA:22440)

This is EC 2.7.8.18, UDP-galactose--UDP-N-acetylglucosamine galactose phosphotransferase.
Class: Transferases (EC 2.-.-.-) > Transferring phosphorus-containing groups (EC 2.7.-.-) > Transferases for other substituted phosphate groups (EC 2.7.8.-)
Comments:
- N-Acetylglucosamine end-groups in glycoproteins can also act as acceptors.
